The Oncogenic Action of 2-Hydroxyglutarate
Source: PathBank, through Pathway Commons. Organism: Homo sapiens.
Genes (26): ACO1, ACO2, CS, DHTKD1, DLAT, DLD, DLST, FH, GLS2, GLUD1, IDH1, IDH2, IDH3A, IDH3B, IDH3G, MDH1, MPC1, PC, PDHA1, PDHB, SDHA, SDHB, SDHC, SDHD, SUCLG1, SUCLG2
Small molecules (29): (S)-malic acid; 2-hydroxyglutaric acid; 2-oxoglutaric acid; ADP; ATP; Coenzyme A; FAD; FADH2; L-glutamic acid; L-glutamine; NAD(+); NADH; QH2; acetyl-CoA; ammonia; ammonium; cis-aconitic acid; citric acid; coenzyme Q10; fumaric acid; hydrogencarbonate; hydron; isocitric acid; oxaloacetic acid; phosphate(3-); pyruvic acid; succinic acid; succinyl-CoA; water
The pairs below are inferred automatically from reactions and complexes. Any citations are for those, not for the pair itself.

Binary relations derived from the pathway's reactions:
- ACO1 catalyses a step that precedes the step catalysed by IDH1 [PMID 1946430, 2172968, 8041788, 8087205, 9866202, 10419470 and 8 more]; IDH2 [PMID 11969, 2172968, 8087205, 8187868, 9866202, 12234803 and 1 more]; IDH3A, IDH3B, IDH3G.
- ACO2 catalyses a step that precedes the step catalysed by ACO1; IDH1 [PMID 8087205, 9630632, 9866202, 15173171, 16489927]; IDH2 [PMID 11969, 1052766, 1946331, 8087205, 8187868, 9630632 and 13 more]; IDH3A, IDH3B, IDH3G [PMID 1052766, 1946331, 4336621, 10419470, 10601238, 14555658 and 8 more].
- CS catalyses a step that precedes the step catalysed by ACO1 [PMID 106132, 1946430]; ACO2 [PMID 106132, 1052766, 1946331, 6824331, 9630632, 9792662 and 10 more]; DHTKD1 [PMID 2188967, 6824331, 9727038, 9792662, 9809442, 11752427 and 4 more]; DLAT [PMID 3174635, 6824331, 9045657, 9792662, 9809442, 16049940 and 3 more]; DLD [PMID 106132, 1429740, 1542694, 2188967, 2914958, 3174635 and 24 more]; DLST [PMID 106132, 1542694, 2188967, 6824331, 8076640, 9727038 and 12 more]; PDHA1, PDHB [PMID 3174635, 6824331, 9045657, 9792662, 9809442, 9933076 and 7 more]; SUCLG1, SUCLG2 [PMID 9765291, 9933076, 13783048, 16006620].
- DHTKD1 catalyses a step that precedes the step catalysed by SUCLG1, SUCLG2.
- DLAT catalyses a step that precedes the step catalysed by CS [PMID 3174635, 6824331, 9045657, 9792662, 9809442, 16049940 and 3 more].
- DLD catalyses a step that precedes the step catalysed by CS [PMID 3174635, 6824331, 9045657, 9792662, 9809442, 9933076 and 7 more]; SUCLG1 [PMID 1542694, 8076640, 9765290, 9765291, 10727444, 11477096 and 8 more]; SUCLG2 [PMID 1542694, 8076640, 9765290, 9765291, 10727444, 11477096 and 7 more].
- DLST catalyses a step that precedes the step catalysed by SUCLG1 [PMID 1542694, 8076640, 9765290, 9765291, 10727444, 11477096 and 8 more]; SUCLG2 [PMID 1542694, 8076640, 9765290, 9765291, 10727444, 11477096 and 7 more].
- FH catalyses a step that precedes the step catalysed by MDH1 [PMID 409634, 6625603, 9933076, 15565635]; SDHA, SDHB, SDHC, SDHD [PMID 6945861, 16774737, 17111171, 17111172].
- GLS2 catalyses a step that precedes the step catalysed by GLUD1 [PMID 429360, 3214421, 10620514, 11015561, 11903050, 12054821].
- GLUD1 catalyses a step that precedes the step catalysed by DHTKD1, DLD, DLST, IDH1.
- IDH1 catalyses a step that precedes the step catalysed by ACO2 [PMID 8087205, 9866202, 16489927]; GLUD1; IDH2 [PMID 8187868, 9866202, 10521434, 12234803, 16489927].
- IDH2 catalyses a step that precedes the step catalysed by ACO1 [PMID 8087205, 8187868, 9866202, 12234803, 16489927]; ACO2 [PMID 8087205, 8187868, 9866202, 10419470, 12234803, 16489927 and 2 more]; GLUD1 [PMID 429360, 11278619, 11903050, 12054821, 12207025, 14832224 and 3 more].
- Each of IDH3A, IDH3B, IDH3G catalyses a step that precedes the step catalysed by DHTKD1; DLD, DLST [PMID 1542694, 4336621, 10601238, 11477096, 14555658, 16737955 and 8 more].
- MDH1 catalyses a step that precedes the step catalysed by CS; FH [PMID 9933076, 15565635].
- MPC1 catalyses a step that precedes the step catalysed by DLAT, DLD, PDHA1, PDHB [PMID 4822737, 11945601, 12651851, 21908116, 22628558, 25748677 and 5 more]; PC [PMID 4822737, 4826475, 9585002, 9597748, 10229653, 11945601 and 14 more].
- PC catalyses a step that precedes the step catalysed by CS [PMID 106132, 4826475, 6548474, 6824331, 9585002, 9597748 and 13 more]; MDH1.
- Each of PDHA1, PDHB catalyses a step that precedes the step catalysed by CS [PMID 3174635, 6824331, 9045657, 9792662, 9809442, 9933076 and 7 more].
- Each of SDHA, SDHB, SDHC, SDHD catalyses a step that precedes the step catalysed by FH [PMID 6945861, 8200987, 8682198, 14249115, 14946179, 15652751 and 15 more]; SUCLG1, SUCLG2 [PMID 6945861, 9765291].
- SUCLG1 catalyses a step that precedes the step catalysed by DHTKD1 [PMID 2188967, 9727038, 9765290, 9765291, 10727444, 11752427 and 6 more]; DLAT [PMID 3174635, 9045657, 9765290, 9765291, 10727444, 13181903 and 5 more]; DLD [PMID 1429740, 1542694, 2188967, 2914958, 3174635, 7918575 and 23 more]; DLST [PMID 1542694, 2188967, 8076640, 9727038, 9765290, 9765291 and 13 more]; PDHA1, PDHB [PMID 3174635, 9045657, 9765290, 9765291, 10727444, 12372595 and 8 more]; SDHA, SDHB, SDHC, SDHD [PMID 6945861, 8682198, 9765290, 9765291, 10727444, 13181903 and 17 more].
- SUCLG2 catalyses a step that precedes the step catalysed by DHTKD1 [PMID 2188967, 9727038, 9765290, 9765291, 10727444, 11752427 and 5 more]; DLAT [PMID 3174635, 9045657, 9765290, 9765291, 10727444, 13181903 and 4 more]; DLD [PMID 1429740, 1542694, 2188967, 2914958, 3174635, 7918575 and 22 more]; DLST [PMID 1542694, 2188967, 8076640, 9727038, 9765290, 9765291 and 12 more]; PDHA1, PDHB [PMID 3174635, 9045657, 9765290, 9765291, 10727444, 12372595 and 7 more]; SDHA, SDHB, SDHC, SDHD [PMID 6945861, 8682198, 9765290, 9765291, 10727444, 13181903 and 16 more].
- Each of QH2, FADH2 is consumed under control of SDHA, SDHB, SDHC, SDHD.
- Coenzyme A is consumed under control of DHTKD1, DLAT, DLD, DLST, PDHA1, PDHB, SUCLG1, SUCLG2.
- acetyl-CoA is consumed under control of CS.
- Each of water, L-glutamine is consumed under control of GLS2.
- Each of hydron, NAD(+), NADH is consumed under control of MDH1.
- succinyl-CoA is consumed under control of SUCLG1, SUCLG2.
- ATP is consumed under control of PC.
- succinic acid is consumed under control of SDHA, SDHB, SDHC, SDHD, SUCLG1, SUCLG2.
- FAD is consumed under control of SDHA, SDHB, SDHC, SDHD [PMID 6945861].
- hydrogencarbonate is consumed under control of PC [PMID 4826475, 6548474, 9585002, 9597748, 10229653, 12437512 and 4 more].
- fumaric acid is consumed under control of FH, SDHA, SDHB, SDHC, SDHD.
- ammonium is consumed under control of GLUD1 [PMID 429360, 753382, 11903050, 12054821].
- oxaloacetic acid is consumed under control of CS, MDH1.
- citric acid is consumed under control of ACO1 [PMID 1946430, 8041788, 16407072, 25550467]; ACO2.
- (S)-malic acid is consumed under control of FH, MDH1.
- isocitric acid is consumed under control of ACO2, IDH1, IDH2, IDH3A, IDH3B, IDH3G.
- 2-oxoglutaric acid is consumed under control of DHTKD1, DLD, DLST, GLUD1, IDH1.
- cis-aconitic acid is consumed under control of ACO2.
- pyruvic acid is consumed under control of DLAT, DLD, PC, PDHA1, PDHB.
- coenzyme Q10 is consumed under control of SDHA, SDHB, SDHC, SDHD [PMID 8682198, 14249115, 14946179, 15652751, 15987702, 16143825 and 7 more].
- Each of QH2, FADH2 is used to produce FAD, coenzyme Q10, succinic acid.
- Coenzyme A is used to produce acetyl-CoA, succinyl-CoA.
- acetyl-CoA is used to produce Coenzyme A, citric acid.
- Each of water, L-glutamine is used to produce L-glutamic acid, ammonia.
- Each of hydron, NADH is used to produce (S)-malic acid, NAD(+).
- succinyl-CoA is used to produce Coenzyme A, succinic acid.
- Each of ATP, hydrogencarbonate is used to produce ADP, oxaloacetic acid, phosphate(3-).
- succinic acid is used to produce FADH2, QH2, fumaric acid, succinyl-CoA.
- NAD(+) is used to produce NADH, hydron, oxaloacetic acid.
- Each of FAD, coenzyme Q10 is used to produce FADH2, QH2, fumaric acid.
- fumaric acid is used to produce (S)-malic acid, FAD, coenzyme Q10, succinic acid.
- ammonium is used to produce L-glutamic acid.
- oxaloacetic acid is used to produce (S)-malic acid, Coenzyme A, NAD(+), citric acid.
- citric acid is used to produce cis-aconitic acid, isocitric acid.
- (S)-malic acid is used to produce NADH, fumaric acid, hydron, oxaloacetic acid.
- isocitric acid is used to produce 2-oxoglutaric acid, cis-aconitic acid.
- 2-oxoglutaric acid is used to produce 2-hydroxyglutaric acid, L-glutamic acid, isocitric acid, succinyl-CoA.
- cis-aconitic acid is used to produce citric acid, isocitric acid.
- pyruvic acid is used to produce ADP, acetyl-CoA, oxaloacetic acid, phosphate(3-).
- ACO1 controls production of isocitric acid.
- ACO2 controls production of cis-aconitic acid, citric acid, isocitric acid.
- CS controls production of Coenzyme A, citric acid.
- Each of DHTKD1, DLST controls production of succinyl-CoA.
- Each of DLAT, PDHA1, PDHB controls production of acetyl-CoA.
- DLD controls production of acetyl-CoA, succinyl-CoA.
- FH controls production of (S)-malic acid, fumaric acid.
- GLS2 controls production of L-glutamic acid; ammonia [PMID 17267261].
- GLUD1 controls production of L-glutamic acid.
- IDH1 controls production of 2-oxoglutaric acid, isocitric acid.
- Each of IDH2, IDH3A, IDH3B, IDH3G controls production of 2-oxoglutaric acid.
- MDH1 controls production of (S)-malic acid, NAD(+), NADH, hydron, oxaloacetic acid.
- PC controls production of ADP, oxaloacetic acid, phosphate(3-).
- Each of SDHA, SDHB, SDHC, SDHD controls production of FADH2, QH2, coenzyme Q10, fumaric acid, succinic acid; FAD [PMID 6945861].
- Each of SUCLG1, SUCLG2 controls production of Coenzyme A, succinic acid, succinyl-CoA.
- QH2 reacts with FADH2, fumaric acid.
- Coenzyme A reacts with 2-oxoglutaric acid, pyruvic acid, succinic acid.
- Each of acetyl-CoA, NADH reacts with oxaloacetic acid.
- water reacts with L-glutamine.
- hydron reacts with NADH, oxaloacetic acid.
- succinyl-CoA reacts with phosphate(3-).
- ATP reacts with hydrogencarbonate, pyruvic acid.
- succinic acid reacts with FAD, coenzyme Q10.
- NAD(+) reacts with (S)-malic acid.
- FAD reacts with coenzyme Q10.
- hydrogencarbonate reacts with pyruvic acid.
- FADH2 reacts with fumaric acid.
- ammonium reacts with 2-oxoglutaric acid.
- MPC1 controls transport of the chemical pyruvic acid.
- Found in complexes with one another: DLAT, DLD, PDHA1, PDHB [PMID 11752427, 11795479, 14681455, 16436377, 19081061, 19240034 and 2 more].
- Found in complexes with one another: DHTKD1, DLD, DLST [PMID 29211711].
- Found in complexes with one another: SDHA, SDHB, SDHC, SDHD [PMID 11803021, 14681455, 30030361].
- Found in complexes with one another: IDH3A, IDH3B, IDH3G [PMID 14555658, 14681455, 28098230, 28139779].
- Found in complexes with one another: SUCLG1, SUCLG2 [PMID 14681455, 15234968, 32627745].